Complement system with focus on most relevant targets for therapeutic inhibition
Therapeutic Targeting of the Complement System: From Rare Diseases to Pandemics. Peter Garred, et al. Pharmacol Rev. 2021 Apr;73(2):792-827. PMC7956994, F1

An overview of the complement system with focus on most relevant targets for therapeutic inhibition. The complement system acts as a recognition system and can recognized danger and be activated through three initial pathways (upper part of figure), all converging to the cleavage of C3 to generate C3a and C3b (middle part of figure). The classical pathway (CP) is typically activated by antibodies, but amyloid β fibrils and pentraxins, including CRP, serum amyloid P component (SAP), and PTX3, can activate C1. The lectin pathway (LP) is activated through recognition of carbohydrates by MBL, ficolins, and collectins. Furthermore, LP activation may be mediated through IgM antibodies (e.g., directed against damaged self antigens). Both the CP and the LP activate C4 to C4a, and C4b and C2 subsequently bind to C4b and make the C4bC2b convertase after C2 is cleaved to C2a and C2b. The alternative pathway (AP) is activated by foreign or damaged cells, as facilitated by the continuous spontaneous hydrolysis of C3. AP also has an important function in the complement system providing an amplification loop enhancing C3 activation independent of which pathway that is initially activated. This effect is enhanced due to properdin (FP), the only positive regulator in the complement system, which stabilizes the C3 convertase. Cleavage of C3 leads to formation of a C5 convertase, cleaving C5 into C5a and C5b. The anaphylatoxins C3a and C5a bind to the receptors C3aR, C5aR1, and C5aR2, leading to downstream production of proinflammatory and/or anti-inflammatory mediators (lower left part of figure). C5b initiates the formation of the TCC, which forms the membrane attack complex (MAC) if inserted into a membrane (bottom part of figure). This may lead to lysis of bacteria and cells or in sublytic doses to activation of cells. The cleavage and inactivation of C3b generate iC3b, binding to complement receptors CR3 (CD11b/CD18) and CR4 (CD11c/CD18) and facilitating phagocytosis, oxidative burst, and downstream inflammation (right part of figure). The complement system is tightly regulated by soluble inhibitors (marked in yellow), including C1-inhibitor (C1-INH), factor H (FH), factor I (FI), C4BP, carboxidase inactivation of the anaphylotoxins (AI), vitronectin (Vn), and clusterin (CLU), keeping the continuous low-grade activation in the fluid phase in check. Host cell membranes are equipped with a number of inhibitors to protect them against attack by complement (right part of figure), including MCP (CD46), CR1 (CD35), DAF (CD55) controlling C4 and C3 activation, and CD59 protecting against final assembly of the C5b-9 complex. Some selected attractive targets for therapeutic inhibition are indicated by red asterisks. Although many more could have been included, we selected C1s as a specific target from the CP, MBL, and MASP-2 from the LP, factor B, factor D, and properdin as specific for the AP and then C3 as the major component at which all three pathways converge and would be a very efficient blocker of the system. C5 is the next main candidate to block completely, as it will block the inflammatory potent C5a fragment and formation of the inflammatory and lytic C5b-9 complex or the solueble form sC5b-9. In addition, C5a can be inhibited, preserving the C5b-9 pathway, or the C5b7 can be blocked to prevent C5b-9 formation, leaving C5a open. Finally, the anaphylatoxin receptor’s axes can be blocked to prevent signaling. In particular, blocking of C5aR1 will attenuate the proinflammatory inflammation, whereas the effects of blocking C3aR and C5aR2 receptors are to be studied in more detail since they might have more anti-inflammatory effects. FB, factor B. (The figure is a modified version of one published in J Leukoc Biol (2014) 101:193–204. Barratt-Due A, Pischke SE, Nilsson PH, Espevik T, Mollnes TE. Copyright by Mollnes TE.)

Automatic matches of the figure's words to Homo sapiens gene names (unchecked): CRP, PTX3, FH, C3, C4A, C2, C4B, CR1, C6, C9, CD59, C7, C5AR2
